Protoporphyrin-IX biosynthesis in Geobacter sulfurreducens (strain ATCC 51573 / DSM 12127 / PCA)

Class: Porphyrin-containing compound metabolism

Sub-pathway: 5-aminolevulinate from L-glutamyl-tRNA(Glu)
Step 1 of 2: Glutamyl-tRNA reductase, gene hemA (GSU3284), UniProt Q747I2, EC 1.2.1.70
  (S)-4-amino-5-oxopentanoate + tRNA(Glu) + NADP(+) = L-glutamyl-tRNA(Glu) + NADPH + H(+) [RHEA:12344]
  Evidence for the pathway: by sequence model
Step 2 of 2: Glutamate-1-semialdehyde 2,1-aminomutase, gene hemL (GSU0337), UniProt Q74GA9, EC 5.4.3.8
  (S)-4-amino-5-oxopentanoate = 5-aminolevulinate [RHEA:14265]
  Cofactors: pyridoxal 5'-phosphate
  Location: Cytoplasm
  Evidence for the pathway: by sequence model

Sub-pathway: coproporphyrinogen-III from 5-aminolevulinate
Step 2 of 4: Porphobilinogen deaminase, gene hemC (GSU3285), UniProt Q747I1, EC 2.5.1.61
  4 porphobilinogen + H2O = hydroxymethylbilane + 4 NH4(+) [RHEA:13185]
  Cofactors: dipyrromethane
  Evidence for the pathway: by sequence model
Step 4 of 4: Uroporphyrinogen decarboxylase, gene hemE (GSU3453), UniProt Q746R5, EC 4.1.1.37
  uroporphyrinogen III + 4 H(+) = coproporphyrinogen III + 4 CO2 [RHEA:19865]
  Location: Cytoplasm
  Evidence for the pathway: by sequence model
